Causal activity model. Organism: Danio rerio.

1. thyroid hormone transmembrane transporter activity, enabled by oatx [direct assay: PMID 37074673]

2. thyroid hormone transmembrane transporter activity, enabled by slc22a6l [direct assay: PMID 37074673]

Gene products: oatx, slc22a6l

Model: iodothyronine transport enabled by oatx Drer